A human gene variant entry

[Variations]
mutations; OmimVar: 174761

[Networks]
Mismatch repair (nt06503)
Base excision repair (nt06504)
Double-strand break repair (nt06506)
DNA replication (nt06509)

[Diseases]
MDPL syndrome (H01623)
Polymerase proofreading-associated polyposis (H02568)

This variant is POLD1 mutation.
KEGG variant 5424v1, Homo sapiens
Type: Loss of function
Gene: POLD1  DNA polymerase delta catalytic subunit isoform 1

[References]
Okada A et al. The first Japanese patient with mandibular hypoplasia, deafness, progeroid features and lipodystrophy diagnosed via POLD1 mutation detection. Hum Genome Var 4:17031 (2017) doi:10.1038/hgv.2017.31
Murdocca M et al. Functional analysis of POLD1 p.ser605del variant: the aging phenotype of MDPL syndrome is associated with an impaired DNA repair capacity. Aging (Albany NY) 13:4926-4945 (2021) doi:10.18632/aging.202680
Valle L et al. New insights into POLE and POLD1 germline mutations in familial colorectal cancer and polyposis. Hum Mol Genet 23:3506-12 (2014) doi:10.1093/hmg/ddu058
